acetyl-CoA carboxylase

Organism: Escherichia coli K-12

Subunits:
Acetyl-coenzyme A carboxylase carboxyl transferase subunit alpha (accA, UniProt P0ABD5), 2 copies, EC 6.4.1.2. Involved in acetyl-CoA carboxylase activity. Component of the acetyl coenzyme A carboxylase (ACC) complex. First, biotin carboxylase catalyzes the carboxylation of biotin on its carrier protein (BCCP) and then the CO(2) group is transferred by the carboxyltransferase to acetyl-CoA to form malonyl-CoA.
Acetyl-coenzyme A carboxylase carboxyl transferase subunit beta (accD, UniProt P0A9Q5), 2 copies, EC 6.4.1.2. Involved in acetyl-CoA carboxylase activity. Controls translation of mRNA for both itself and the alpha-subunit (accA) by binding to a probable hairpin in the 5' of the mRNA. Binding to mRNA inhibits translation; this is partially relieved by acetyl-CoA. Increasing amounts of mRNA also inhibit enzyme activity.
Biotin carboxylase (accC, UniProt P24182), 2 copies, EC 6.3.4.14; 6.4.1.2. Involved in ligase activity. This protein is a component of the acetyl coenzyme A carboxylase complex; first, biotin carboxylase catalyzes the carboxylation of the carrier protein and then the transcarboxylase transfers the carboxyl group to form malonyl-CoA.
Biotin carboxyl carrier protein of acetyl-CoA carboxylase (accB, UniProt P0ABD8), 2 copies. Involved in acetyl-CoA carboxylase activity. This protein is a component of the acetyl coenzyme A carboxylase complex; first, biotin carboxylase catalyzes the carboxylation of the carrier protein and then the transcarboxylase transfers the carboxyl group to form malonyl-CoA.

Reactions catalysed:
Acetyl-CoA + Hydrogen carbonate + Adenosine triphosphate => Adenosine diphosphate + Phosphate + Hydrogen Ion + Malonyl-CoA
a biotinylated [BCCP dimer] + Adenosine triphosphate + Hydrogen carbonate => carboxylated-biotinylated [BCCP dimer] + Hydrogen Ion + Adenosine diphosphate + Phosphate